Possible Homo sapiens genes, matched automatically to the figure's text: PAX5, IKZF1, TRAF3, MTOR

Caption: Depicted in this diagram is a simplified overview of the metabolic pathways and factors discussed, as well as therapeutics that have been tested to reconfigure imbalances in lupus immune cell metabolism. Lupus immune cells are characterized by enhanced glucose internalization and subsequent glycolysis, as well as heightened glucose oxidation by the mitochondria. Increased glucose uptake can also feed the pentose phosphate pathway for the generation of reducing equivalents and nucleotide biosynthesis. Known positive regulators of this reprogramming are ERR-α, HIF-1α and c-Myc. B cell-specific negative regulators include PAX5, IKZF1, Gsk3, Traf3. Glycolysis can be chemically inhibited by 2-deoxy-D-glucose (2-DG). Dysfunctional mitochondria in SLE leads to enhanced reactive oxygen species (ROS) production. Metformin reduces ROS production and inhibits AMPK, which in turn inhibits mTOR, a pathway implicated in lupus pathogenesis. Pioglitazone activates the PPAR-γ signaling pathway, thereby dampening inflammation, and also prevents the transport of pyruvate into the mitochondria, which is aberrantly increased in lupus immune cells. Amino acids and fatty acids are critical fuel sources and are required for immune cell activation and function.
Paper: Metabolic Abnormalities and Oxidative Stress in Lupus. Yaima L. Lightfoot, et al. Curr Opin Rheumatol. ;29(5):442-449. PMC5586499, Figure 1
Pathway figure: Metabolic Abnormalities and Oxidative Stress in Lupus
